L-aspartate 4-semialdehyde + pyruvate = (S)-2,3-dihydrodipicolinate + 2 H2O + H(+)
Rhea reaction RHEA:14845

Left side:
- L-aspartate 4-semialdehyde [L-aspartic acid 4-semialdehyde zwitterion]: CHEBI:537519; formula C4H7NO3, charge 0; SMILES [NH3+][C@@H](CC=O)C(=O)[O-]
- pyruvate: CHEBI:15361; formula C3H3O3, charge -1; SMILES CC(=O)C(=O)[O-]
Right side:
- (S)-2,3-dihydrodipicolinate [(S)-2,3-dihydrodipicolinate(2−)]: CHEBI:30620; formula C7H5NO4, charge -2; SMILES O=C([O-])C1=N[C@H](C(=O)[O-])CC=C1
- H(+) [hydron]: CHEBI:15378; formula H, charge 1; SMILES [H+]
- 2 x H2O [water]: CHEBI:15377; formula H2O, charge 0; SMILES O
Reaction SMILES (left to right): [H]C(=O)C[C@H]([NH3+])C(=O)[O-].CC(=O)C(=O)[O-]>>O=C([O-])C1=N[C@H](C(=O)[O-])CC=C1.[H]O[H].[H]O[H].[H+]
Status: approved, chemically balanced.

Literature: PMID:29944868
